A KEGG ortholog group

Functional classification
  KEGG Orthology (KO) > Brite Hierarchies > Protein families: signaling and cellular processes > Lectins
  Lectins > L-type lectins

Name of this ortholog: calreticulin 3
KEGG ortholog K10098
Symbol: CALR3

Genes in model organisms
  Homo sapiens (human): CALR3
  Mus musculus (house mouse): Calr3
  Rattus norvegicus (rat): Calr3

References
  Nomura R et al. Calreticulin-2 is localized in the lumen of the endoplasmic reticulum but is not a Ca2+ -binding protein. Histochem Cell Biol 135:531-8 (2011) doi:10.1007/s00418-011-0817-z
